A KEGG ortholog group

[Functional classification]
- KEGG Orthology (KO) > Brite Hierarchies > Protein families: genetic information processing > Ribosome biogenesis
- Ribosome biogenesis > Eukaryotic type > Pre-60S particles > 5-FMC complex

The ortholog described above: pre-rRNA-processing protein IPI3
KEGG ortholog K14829
Symbol: IPI3

[Genes in model organisms]
- Homo sapiens (human): WDR18
- Mus musculus (house mouse): Wdr18
- Drosophila melanogaster (fruit fly): CG14805
- Caenorhabditis elegans (nematode): pro-1
- Saccharomyces cerevisiae (budding yeast): IPI3
- Arabidopsis thaliana (thale cress): RID3
- Rattus norvegicus (rat): Wdr18
- Danio rerio (zebrafish): wdr18
- Schizosaccharomyces pombe (fission yeast): crb3
- Oryza sativa japonica (Japanese rice): 107280948, 4342993

[Cross-references]
- COG: COG2319

[References]
- Galani K et al. Rea1, a dynein-related nuclear AAA-ATPase, is involved in late rRNA processing and nuclear export of 60 S subunits. J Biol Chem 279:55411-8 (2004) doi:10.1074/jbc.M406876200
